Organism: Bacillus cereus (strain AH820)

Sub-pathway: UMP from uracil
Step 1 of 1: Uracil phosphoribosyltransferase, gene upp (BCAH820_5406), UniProt B7JGP0, EC 2.4.2.9
  UMP + diphosphate = 5-phospho-alpha-D-ribose 1-diphosphate + uracil [RHEA:13017]
  Cofactors: Mg(2+)
  Regulation: Allosterically activated by GTP.
  Evidence for the pathway: by sequence model

Sub-pathway: UMP from uridine
Step 1 of 1: Uridine kinase, gene udk (BCAH820_4460), UniProt B7JP70, EC 2.7.1.48
  uridine + ATP = UMP + ADP + H(+) [RHEA:16825]
  cytidine + ATP = CMP + ADP + H(+) [RHEA:24674]
  Location: Cytoplasm
  Evidence for the pathway: by sequence model

Pathway: UMP biosynthesis via salvage pathway (pyrimidine metabolism) in Bacillus cereus (strain AH820).
